Reaction: Galactosylceramide + N-Acetylneuraminate <=> GM4 + H2O
KEGG reaction R06147

Equation:
Galactosylceramide + N-Acetylneuraminate <=> GM4 + H2O

Compounds:
* H2O (C00001, H2O)
* N-Acetylneuraminate (C00270, C11H19NO9)

Enzymes:
* exo-alpha-sialidase (EC 3.2.1.18)

Orthologs:
* sialidase-1 (NEU1, K01186): human NEU1
* sialidase-2/3/4 (NEU2_3_4, K12357): human NEU3, NEU4, NEU2

Comment:
* Same as: R04018
